Selenocysteinyl-tRNA(Sec) biosynthesis in Halothermothrix orenii (strain H 168 / OCM 544 / DSM 9562)

Class: Aminoacyl-tRNA biosynthesis

Sub-pathway: L-seryl-tRNA(Sec) from L-serine and tRNA(Sec)
Step 1 of 1: Serine--tRNA ligase, gene serS (Hore_21060), UniProt B8CZZ9, EC 6.1.1.11
  tRNA(Ser) + L-serine + ATP = L-seryl-tRNA(Ser) + AMP + diphosphate + H(+) [RHEA:12292]
  tRNA(Sec) + L-serine + ATP = L-seryl-tRNA(Sec) + AMP + diphosphate + H(+) [RHEA:42580]
  Location: Cytoplasm
  Evidence for the pathway: by sequence model
